Organism: Mus musculus

Ligands in cell-cell communication lists:
Kiss1 (Metastasis-suppressor KiSS-1): listed by Baccin 2020, Cain 2020, LIANA mouse consensus, OmniPath ligrecextra, Skelly 2018; secreted ligand; curators' verdict: not expressed; PMID 12879005

Receptor: Mmp24
Protein name: Matrix metalloproteinase-24